Automatic matches of the figure's words to Homo sapiens gene names (unchecked): IL16, BAX, CAT, TLR4

Caption: The mechanism for protection of MgIG against ATO-treated cardiotoxicity.
Paper: Magnesium Isoglycyrrhizinate Alleviates Arsenic Trioxide-Induced Cardiotoxicity: Contribution of Nrf2 and TLR4/NF-κB Signaling Pathway. Bin Zheng, et al. Drug Des Devel Ther. 2021;15:543-556. PMC7886103, F9
Pathway figure: Mechanism for protection of MgIG against ATO-treated cardiotoxicity
